Caption: The classical CRISPR/Cas9 system and its use as a gene therapy (GT) approach. (Left panel) The classical CRISPR/Cas9 system requires a double-strand break (DSB) within the DNA mediated by an RNA-guided Cas9 protein. Upon DSB, the cell activates two central repair mechanisms: the homologous recombination (HR) and non-homologous end-joining (NHEJ) pathways. While HR is predominant in dividing cells, the NHEJ is active in both dividing and non-dividing cells. Most importantly, HR needs a donor template with homologous arms to be inserted into the host genome. Without a donor template, the NHEJ mediates the DSB repair, producing random insertions or deletions known as indels. (Right panel) The CRISPR/Cas9 system can be used for in vivo and ex vivo genome editing (GE). Likewise, current studies have demonstrated the suitability of hematopoietic stem progenitor cells (HSPCs), induced pluripotent stem cells (iPSCs), and neural stem cells (NSCs) for ex vivo CRISPR/Cas9-based GTs. This figure was created with Biorender.com
Paper: CRISPR/Cas-Based Ex Vivo Gene Therapy and Lysosomal Storage Disorders: A Perspective Beyond Cas9. Andrés Felipe Leal, et al. Cells. 2025 Aug;14(15). PMC12346851, F1
Pathway figure: Classical CRISPR/Cas9 system and its use as a gene therapy (GT) approach
